TCA cycle variation III (eukaryotic)

Organism: Mus musculus
Source: MouseCyc (gene list; steps from MetaCyc)

Identifier: PWY-5690-1

Genes (14): Mdh2, Fh1, Cs, Csl, Aco1, Aco2, Sdhd, Sdhc, Sdhb, Sdha, Idh3b, Idh3a, Suclg2, Suclg1
